Organism: not recorded
EC: 2.4.1.16

## Reactions catalysed
Uridine diphosphate-N-acetylglucosamine + Uridine 5'-diphosphate => Chitin

Enzyme or complex: Chitin Synthase (Chitin synthase 2, UniProt Q530Z6)